Pathway: protoporphyrin-IX biosynthesis
Organism: Drosophila virilis (Fruit fly)

Class: Porphyrin-containing compound metabolism

Sub-pathway: coproporphyrinogen-III from 5-aminolevulinate
Step 4 of 4: Uroporphyrinogen decarboxylase, gene Urod, UniProt O18601, EC 4.1.1.37
  uroporphyrinogen III + 4 H(+) => coproporphyrinogen III + 4 CO2 [RHEA:19865]
  Location: Cytoplasm, cytosol
  Function: Catalyzes the decarboxylation of four acetate groups of uroporphyrinogen-III to yield coproporphyrinogen-III.
  Evidence for the pathway: by similarity
